Pathway figure: Schematic summary of the therapeutics that have been identified in the inflammatory pathway
Paper: Diabetic Kidney Disease: Pathophysiology and Therapeutic Targets. Stephanie Toth-Manikowski, et al. J Diabetes Res. 2015;2015:697010. PMC4430644, Figure 3
Candidate Mus musculus genes, from OCR of the figure and alias matching: Jak1, Jak2, Il18

Caption: A schematic summary of the therapeutics that have been identified in the inflammatory pathway. The inflammatory state occurs as a result of hyperglycemia and is seen in patients with both type 1 and 2 diabetes.
